L-histidine biosynthesis in Burkholderia pseudomallei (strain 1106a)

Class: Amino-acid biosynthesis

Sub-pathway: L-histidine from 5-phospho-alpha-D-ribose 1-diphosphate
Step 1 of 9: ATP phosphoribosyltransferase, gene hisG (BURPS1106A_3725), UniProt A3P034, EC 2.4.2.17
  1-(5-phospho-beta-D-ribosyl)-ATP + diphosphate = 5-phospho-alpha-D-ribose 1-diphosphate + ATP [RHEA:18473]
  Location: Cytoplasm
  Function: Catalyzes the condensation of ATP and 5-phosphoribose 1-diphosphate to form N'-(5'-phosphoribosyl)-ATP (PR-ATP). Has a crucial role in the pathway because the rate of histidine biosynthesis seems to be controlled primarily by regulation of HisG enzymatic activity.
  Evidence for the pathway: by sequence model
Step 1 of 9: ATP phosphoribosyltransferase regulatory subunit, gene hisZ (BURPS1106A_2217), UniProt A3NVW0
  Location: Cytoplasm
  Function: Required for the first step of histidine biosynthesis. May allow the feedback regulation of ATP phosphoribosyltransferase activity by histidine.
  Evidence for the pathway: by sequence model
Step 2 of 9: Phosphoribosyl-ATP pyrophosphatase, gene hisE (BURPS1106A_3716), UniProt A3P025, EC 3.6.1.31
  1-(5-phospho-beta-D-ribosyl)-ATP + H2O = 1-(5-phospho-beta-D-ribosyl)-5'-AMP + diphosphate + H(+) [RHEA:22828]
  Location: Cytoplasm
  Evidence for the pathway: by sequence model
Step 3 of 9: Phosphoribosyl-AMP cyclohydrolase, gene hisI (BURPS1106A_3717), UniProt A3P026, EC 3.5.4.19
  1-(5-phospho-beta-D-ribosyl)-5'-AMP + H2O = 1-(5-phospho-beta-D-ribosyl)-5-[(5-phospho-beta-D-ribosylamino)methylideneamino]imidazole-4-carboxamide [RHEA:20049]
  Cofactors: Mg(2+), Zn(2+)
  Location: Cytoplasm
  Evidence for the pathway: by sequence model
Step 4 of 9: 1-(5-phosphoribosyl)-5-[(5-phosphoribosylamino)methylideneamino] imidazole-4-carboxamide isomerase, gene hisA (BURPS1106A_3719), UniProt A3P028, EC 5.3.1.16
  1-(5-phospho-beta-D-ribosyl)-5-[(5-phospho-beta-D-ribosylamino)methylideneamino]imidazole-4-carboxamide = 5-[(5-phospho-1-deoxy-D-ribulos-1-ylimino)methylamino]-1-(5-phospho-beta-D-ribosyl)imidazole-4-carboxamide [RHEA:15469]
  Location: Cytoplasm
  Evidence for the pathway: by sequence model
Step 5 of 9: Imidazole glycerol phosphate synthase subunit HisF, gene hisF (BURPS1106A_3718), UniProt A3P027, EC 4.3.2.10
  5-[(5-phospho-1-deoxy-D-ribulos-1-ylimino)methylamino]-1-(5-phospho-beta-D-ribosyl)imidazole-4-carboxamide + L-glutamine = D-erythro-1-(imidazol-4-yl)glycerol 3-phosphate + 5-amino-1-(5-phospho-beta-D-ribosyl)imidazole-4-carboxamide + L-glutamate + H(+) [RHEA:24793]
  Location: Cytoplasm
  Function: IGPS catalyzes the conversion of PRFAR and glutamine to IGP, AICAR and glutamate. The HisF subunit catalyzes the cyclization activity that produces IGP and AICAR from PRFAR using the ammonia provided by the HisH subunit.
  Evidence for the pathway: by sequence model
Step 6 of 9: Imidazoleglycerol-phosphate dehydratase, gene hisB (BURPS1106A_3722), UniProt A3P031, EC 4.2.1.19
  D-erythro-1-(imidazol-4-yl)glycerol 3-phosphate = 3-(imidazol-4-yl)-2-oxopropyl phosphate + H2O [RHEA:11040]
  Location: Cytoplasm
  Evidence for the pathway: by sequence model
